EC 2.7.1.105: 6-phosphofructo-2-kinase (BRENDA) (part 5 of 11)
Reaction: ATP + beta-D-fructose 6-phosphate = ADP + beta-D-fructose 2,6-bisphosphate

KM:
- comparison of Km of hepatoma cells and liver enzyme; Rattus norvegicus [Loiseau 1987]
- comparison of Km of wild-type and mutant enzyme; Rattus norvegicus, Arabidopsis thaliana, Gallus gallus, Bos taurus [Watanabe 1996, Villadsen 2001, Zhu 2001, Bertrand 1999]
- kinetic data of native and phosphorylated enzyme; Saccharomyces cerevisiae, Rattus norvegicus, Sparus aurata, Mytilus galloprovincialis, Spinacia oleracea [Francois 1988, Sakakibara 1984, García de Frutos 1994, Vásquez-Illanes 1991, Larondelle 1986]
- kinetic study; Rattus norvegicus [Van Schaftingen 1981b]
- kinetics of native and pyrene maleimide modified enzyme; Escherichia coli [Baez 2003]
- kinetics of recombinant wild-type and mutant enzymes; Escherichia coli [Caniuguir 2005]
- recombinant wild-type and mutant enzymes, Km for phosphorylated wild-type enzyme and mutants with beta-D-fructose 6-phosphate and beta-D-fructose 2,6-bisphosphate, kinetics, modeling; Homo sapiens [Manes 2005]
- 0.00087 mM for ATP (mutant enzyme A44G); Rattus norvegicus [Kim 2007]
- 0.0038 mM for beta-D-fructose 6-phosphate (mutant enzyme A44G); Rattus norvegicus [Kim 2007]
- 0.006 mM for beta-D-fructose 6-phosphate (pH 7.5, 30°C and heating at 90°C for 10 min, with ATP, in presence of phosphate); Rattus norvegicus [Kountz 1986]
- 0.0064 mM for beta-D-fructose 6-phosphate (pH 7.5, 30°C, recombinant non-phosphorylated, HBP1 mutant S477D); Homo sapiens [Manes 2005]
- 0.0066 mM for beta-D-fructose 6-phosphate (pH 7.5, 30°C, recombinant non-phosphorylated, HBP1 mutants T470D and S460D/T470D); Homo sapiens [Manes 2005]
- 0.0067 mM for beta-D-fructose 6-phosphate (pH 7.5, 30°C, recombinant non-phosphorylated, HBP1 mutant S460D); Homo sapiens [Manes 2005]
- 0.0071 mM for beta-D-fructose 6-phosphate (pH 7.5, 30°C, recombinant non-phosphorylated, HBP1 mutant H253A/S460D); Homo sapiens [Manes 2005]
- 0.0071 mM for beta-D-fructose 6-phosphate (pH 7.5, 30°C, recombinant non-phosphorylated, wild-type HBP1); Homo sapiens [Manes 2005]
- 0.0072 mM for MgATP2- (pH 7.1, 30°C, phosphorylated enzyme); Columba sp. [Van Schaftingen 1986]
- 0.0073 mM for beta-D-fructose 6-phosphate (pH 7.5, 30°C, recombinant non-phosphorylated, HBP1 mutant H253A); Homo sapiens [Manes 2005]
- 0.0074 mM for beta-D-fructose 6-phosphate (pH 7.5, 30°C, recombinant non-phosphorylated, His-tagged wild-type HBP2); Homo sapiens [Manes 2005]
- 0.008 mM for beta-D-fructose 6-phosphate (pH 7.5, 30°C, recombinant non-phosphorylated, His-tagged wild-type HBP1); Homo sapiens [Manes 2005]
- 0.0092 mM for beta-D-fructose 6-phosphate (pH 7.5, 30°C, recombinant Hnon-phosphorylated, is-tagged HBP1 deletion mutant); Homo sapiens [Manes 2005]
- 0.0094 mM for D-fructose 6-phosphate (mutant enzyme E190Q, 30 mM Mg2+); Escherichia coli [Parducci 2006]
- 0.0095 mM for beta-D-fructose 6-phosphate (pH 7.5, 30°C, recombinant non-phosphorylated, His-tagged HBP1 mutant S302R); Homo sapiens [Manes 2005]
- 0.0095-0.012 mM for MgATP2- (pH 7.1, 30°C, native pigeon enzyme); Columba sp. [Van Schaftingen 1986]
- 0.0095-0.012 mM for MgATP2- (pH 7.5, 30°C); Bos taurus [Kountz 1985]
- 0.01 mM for D-fructose 6-phosphate (mutant enzyme E190Q, 1 mM Mg2+); Escherichia coli [Parducci 2006]
- 0.01 mM for MgATP2- (C-terminal deletion mutant L307, 1 mM co-substrate); Escherichia coli [Baez 2008]
- 0.0102 mM for beta-D-fructose 6-phosphate (wild-type enzyme); Rattus norvegicus [Kim 2007]
- 0.0107 mM for MgATP2- (recombinant mutant C295F); Escherichia coli [Caniuguir 2005]
- 0.013 mM for beta-D-fructose 6-phosphate (pH 7.5, 30°C, recombinant His-tagged chimeric mutant enzyme, phosphorylated or nonphosphorylated); Homo sapiens [Manes 2005]
- 0.0137 mM for MgATP2- (Y306A, C-terminal point mutant, 1 mM co-substrate); Escherichia coli [Baez 2008]
- 0.015 mM for MgATP2- (wild-type, 1 mM co-substrate); Escherichia coli [Baez 2008]
- 0.016 mM for beta-D-fructose 6-phosphate (pH 7.5, 25°C, liver); Rattus norvegicus [Sakurai 1996]
- 0.016 mM for beta-D-fructose 6-phosphate (pH 7.5, 30°C, kinetic study); Rattus norvegicus [Kitajima 1984]
- 0.0169 mM for ATP (wild-type enzyme); Rattus norvegicus [Kim 2007]
- 0.017 mM for beta-D-fructose 6-phosphate (pH 7.5, 25°C, islet); Rattus norvegicus [Sakurai 1996]
- 0.017 mM for MgATP2- (recombinant wild-type enzyme and mutant C238A); Escherichia coli [Caniuguir 2005]
- 0.018 mM for ATP (pH 7.5, 30°C, in presence of phosphate); Sparus aurata [García de Frutos 1994]
- 0.019-0.021 mM for beta-D-fructose 6-phosphate (pH 7.8, in presence of phosphate); Homo sapiens, Rattus norvegicus [Lange 1993]
- 0.02 mM for beta-D-fructose 2,6-bisphosphate (pH 7.5, 30°C); Rattus norvegicus [El-Maghrabi 1982]
- 0.02 mM for beta-D-fructose 6-phosphate (C-terminal deletion mutant D299, 1 mM co-substrate); Escherichia coli [Baez 2008]
- 0.02 mM for MgATP2- (wild-type enzyme, 1 mM Mg2+); Escherichia coli [Parducci 2006]
- 0.02-0.03 mM for beta-D-fructose 6-phosphate (pH 7.5, 30°C, in presence of phosphate); Gallus gallus, Rattus norvegicus [Li 1993]
- 0.021 mM for MgATP2- (recombinant mutant C238F); Escherichia coli [Caniuguir 2005]
- 0.022 mM for beta-D-fructose 6-phosphate (pH 7.5, 30°C, comparison of Km of wild-type, mutant and mutant phosphorylated enzyme); Gallus gallus [Zhu 2001]
- 0.022 mM for MgATP2- (wild-type enzyme, 30 mM Mg2+); Escherichia coli [Parducci 2006]
- 0.023 mM for beta-D-fructose 6-phosphate (comparison of Km of wild-type, mutant and mutant phosphorylated enzyme); Rattus norvegicus, Bos taurus [Tominaga 1997]
- 0.023 mM for beta-D-fructose 6-phosphate (pH 7.5, 25°C, heart); Bos taurus [Sakurai 1996, Tominaga 1997]
- 0.025 mM for beta-D-fructose 6-phosphate (pH 7.5, 30°C, liver, comparison of Km of wild-type, mutant and mutant phosphorylated enzyme); Rattus norvegicus [Tominaga 1997]
- 0.027 mM for beta-D-fructose 6-phosphate (pH 7.1, 30°C); Bos taurus [Ventura 1992]
- 0.028 mM for D-fructose 6-phosphate (wild-type enzyme, 30 mM Mg2+); Escherichia coli [Parducci 2006]
- 0.029 mM for beta-D-fructose 6-phosphate (L307A, C-terminal point mutant, 1 mM co-substrate); Escherichia coli [Baez 2008]
- 0.031 mM for beta-D-fructose 6-phosphate (recombinant wild-type enzyme and mutant C238A); Escherichia coli [Caniuguir 2005]
- 0.032 mM for beta-D-fructose 6-phosphate (pH 7.5, 30°C); Homo sapiens [Sakakibara 1997b]
- 0.035 mM for beta-D-fructose 6-phosphate (pH 7.5, 30°C); Rattus norvegicus [Pilkis 1985]
- 0.036 mM for beta-D-fructose 6-phosphate (C-terminal deletion mutant A305, 1 mM co-substrate); Escherichia coli [Baez 2008]
- 0.04 mM for beta-D-fructose 6-phosphate (pH 7.5, 25°C, testis); Rattus norvegicus [Sakurai 1996]
- 0.04 mM for beta-D-fructose 6-phosphate (pH 7.5, 30°C, wild-type enzyme, testis); Rattus norvegicus [Mizuguchi 1997, Tominaga 1997]
- 0.042 mM for MgATP2- (native enzyme); Escherichia coli [Baez 2003]
- 0.044 mM for beta-D-fructose 6-phosphate (pH 8.5, 30°C, foetal liver enzyme); Rattus norvegicus [Martín-Sanz 1992]
- 0.044 mM for MgATP2- (C238-pyrene maleimide modified enzyme); Escherichia coli [Baez 2003]
- 0.047 mM for beta-D-fructose 6-phosphate (pH 8.5, 30°C, adult liver enzyme); Rattus norvegicus [Martín-Sanz 1992]
- 0.047 mM for beta-D-fructose 6-phosphate (recombinant mutant C238F); Escherichia coli [Caniuguir 2005]
- 0.048 mM for ATP (pH 7.5, 25°C, heart); Rattus norvegicus [Sakurai 1996]
- 0.048 mM for ATP (pH 7.5, 30°C, comparison of Km of skeletal muscle and liver enzyme); Rattus norvegicus [Kitamura 1989]
- 0.05 mM for beta-D-fructose 6-phosphate; Rattus norvegicus [Rider 1985]
- 0.05 mM for beta-D-fructose 6-phosphate (pH 7.1, 30°C, MgATP2-, phosphorylated chicken enzyme); Gallus gallus [Van Schaftingen 1986]
- 0.05 mM for beta-D-fructose 6-phosphate (pH 7.5, 30°C); Bos taurus [Rider 1985]
- 0.05 mM for beta-D-fructose 6-phosphate (pH 7.5, 30°C, with ATP, in presence of phosphate); Rattus norvegicus [Pilkis 1984]
- 0.055 mM for ATP (pH 7.1, 30°C); Bos taurus [Ventura 1992]
- 0.056 mM for beta-D-fructose 6-phosphate (pH 7.5, 25°C, muscle); Rattus norvegicus [Sakurai 1996]
- 0.056 mM for beta-D-fructose 6-phosphate (pH 7.5, 30°C, comparison of Km of skeletal muscle and liver enzyme); Rattus norvegicus [Kitamura 1989]
- 0.057 mM for beta-D-fructose 6-phosphate (wild-type, 1 mM co-substrate, chosen in order avoid the effect of MgATP binding at the allosteric site to the binding of fructose-6-P to the catalytic site, that is observed above 1 mM MgATP); Escherichia coli [Baez 2008]
- 0.058 mM for beta-D-fructose 6-phosphate (native enzyme); Escherichia coli [Baez 2003]
- 0.06 mM for beta-D-fructose 6-phosphate (C-terminal deletion mutant L307, 1 mM co-substrate); Escherichia coli [Baez 2008]
- 0.061 mM for ATP (pH 7.5, 30°C, liver); Rattus norvegicus [Tominaga 1997]
- 0.061 mM for MgATP2- (recombinant mutant C295A); Escherichia coli [Caniuguir 2005]
- 0.062 mM for beta-D-fructose 6-phosphate (Y306A, C-terminal point mutant, 1 mM co-substrate); Escherichia coli [Baez 2008]
- 0.063 mM for beta-D-fructose 6-phosphate (C238-pyrene maleimide modified enzyme); Escherichia coli [Baez 2003]
- 0.07 mM for beta-D-fructose 6-phosphate (pH 7.5, 30°C); Bos taurus [Kitamura 1988]
- 0.081 mM for beta-D-fructose 6-phosphate (recombinant mutant C295F); Escherichia coli [Caniuguir 2005]
- 0.083 mM for ATP (pH 7.5, 25°C, heart); Bos taurus [Sakurai 1996, Tominaga 1997]
- 0.088 mM for beta-D-fructose 6-phosphate (recombinant mutant C295A); Escherichia coli [Caniuguir 2005]
- 0.09 mM for beta-D-fructose 6-phosphate (pH 6.6, 25°C); Rattus norvegicus [Kretschmer 1984]
- 0.097 mM for beta-D-fructose 6-phosphate; Homo sapiens [Clem 2008]
- 0.1 mM for ATP; Bos taurus, Rattus norvegicus [Sakurai 1996, Li 1993, Tominaga 1997]
- 0.1 mM for ATP (pH 7.5, 25°C, testis); Rattus norvegicus [Sakurai 1996]
- 0.1 mM for ATP (pH 7.5, 30°C); Rattus norvegicus [Pilkis 1984]
- 0.1 mM for ATP (pH 7.5, 30°C, MgATP); Rattus norvegicus, Bos taurus [Rider 1985]
- 0.1 mM for ATP (pH 7.5, 30°C, in absence of phosphate); Gallus gallus [Li 1993]
- 0.1 mM for ATP (pH 7.5, 30°C, testis); Rattus norvegicus [Mizuguchi 1997, Tominaga 1997]
- 0.1 mM for beta-D-fructose 6-phosphate (pH 7.5, 30°C); Rattus norvegicus, Gallus gallus [El-Maghrabi 1982, Li 1993]
- 0.1 mM for D-fructose 6-phosphate (wild-type enzyme, 1 mM Mg2+); Escherichia coli [Parducci 2006]
- 0.11 mM for ATP (pH 7.5, 30°C); Gallus gallus [Zhu 2001]
- 0.12 mM for beta-D-fructose 6-phosphate (pH 7.8); Rattus norvegicus [Lange 1993]
- 0.12-0.36 mM for ATP (pH 7.5, 30°C, kinetic study); Rattus norvegicus, Gallus gallus [Kitajima 1984, Li 1993]
- 0.12-0.36 mM for ATP (pH 7.8); Rattus norvegicus [Lange 1993]
- 0.14 mM for ATP (mutant enzyme A44V); Rattus norvegicus [Kim 2007]
- 0.14 mM for beta-D-fructose 6-phosphate (pH 7.5, 30°C); Rattus norvegicus [Rider 1985]
- 0.149 mM for MgATP2- (mutant enzyme E190Q, 1 mM Mg2+); Escherichia coli [Parducci 2006]
- 0.156 mM for beta-D-fructose 6-phosphate (pH 7.5, 30°C, with ATP, in presence of phosphate); Sparus aurata [García de Frutos 1994]
- 0.175 mM for L-Sorbose 6-phosphate (pH 7.5, 30°C); Rattus norvegicus [Pilkis 1985]
- 0.19 mM for ATP (pH 6.0, 25°C); Arabidopsis thaliana [Villadsen 2001]
- 0.19 mM for ATP (pH 8.5, 30°C, foetal enzyme); Rattus norvegicus [Martín-Sanz 1992]
- 0.195 mM for ATP (pH 8.5, 30°C, adult enzyme); Rattus norvegicus [Martín-Sanz 1992]
- 0.2 mM for ATP (pH 7.5, 22°C); Rattus norvegicus [El-Maghrabi 1981]
- 0.204 mM for beta-D-fructose 6-phosphate (mutant enzyme A44V); Rattus norvegicus [Kim 2007]
- 0.21 mM for beta-D-fructose 2,6-bisphosphate (pH 7.4, 30°C, in presence of phosphate); Sparus aurata [Garcia de Frutos 1995]
- 0.22 mM for ATP (pH 7.5, 30°C); Homo sapiens [Sakakibara 1997b]
- 0.223 mM for ATP (pH 7.4, 30°C, presence of phosphate); Sparus aurata [Garcia de Frutos 1995]
- 0.226 mM for ATP (pH 7.5, 30°C, absence of phosphate); Sparus aurata [García de Frutos 1994]
- 0.26 mM for ATP; Bos taurus [Kitamura 1988]
- 0.26 mM for ATP (pH 7.5, 30°C); Rattus norvegicus [Kitamura 1988]
- 0.29 mM for MgATP2- (pH 7.1, 30°C, native chicken enzyme); Gallus gallus [Van Schaftingen 1986]
- 0.29-0.38 mM for ATP (pH 7.1, 30°C, kinetic data of various enzyme forms); Saccharomyces cerevisiae [Aragón 1987]
- 0.31 mM for ATP (pH 7.5, 25°C, liver); Rattus norvegicus [Sakurai 1996]
- 0.32 mM for MgATP2- (mutant enzyme E190Q, 30 mM Mg2+); Escherichia coli [Parducci 2006]
- 0.328 mM for ATP (pH 7.5, 25°C, islet); Rattus norvegicus [Sakurai 1996]
- 0.33-0.4 mM for beta-D-fructose 6-phosphate (pH 7.1, 30°C, kinetic data of various enzyme forms); Saccharomyces cerevisiae [Aragón 1987]
- 0.37 mM for beta-D-fructose 6-phosphate; Mytilus galloprovincialis [Vásquez-Illanes 1992]
- 0.4 mM for ATP; Rattus norvegicus [Lange 1993]
- 0.4 mM for ATP (pH 6.6, 25°C); Rattus norvegicus [Kretschmer 1984]
- 0.4 mM for ATP (pH 7.8); Homo sapiens [Lange 1993]
- 0.4 mM for beta-D-fructose 6-phosphate (pH 7.1, 37°C); Rattus norvegicus [Van Schaftingen 1981a]
- 0.5 mM for ATP (pH 8.0, three forms); Spinacia oleracea [Walker 1987b]
- 0.5 mM for beta-D-fructose 6-phosphate (pH 6.0, 25°C); Arabidopsis thaliana [Villadsen 2001]
- 0.5 mM for beta-D-fructose 6-phosphate (pH 7.5, 22°C); Rattus norvegicus [El-Maghrabi 1981]
- 0.5 mM for MgATP2-; Rattus norvegicus [Van Schaftingen 1981a]
- 0.5 mM for MgATP2- (pH 7.5, 30°C); Rattus norvegicus, Saccharomyces cerevisiae [El-Maghrabi 1981, Pilkis 1984, Yamashoji 1984]
- 0.5-1 mM for beta-D-fructose 6-phosphate (pH 8.0, forms 1-3, kinetic data of various enzyme forms); Spinacia oleracea [Walker 1987b]
- 0.6 mM for beta-D-fructose 6-phosphate; Aspergillus niger [Harmsen 1992]
- 0.62-0.7 mM for ATP; Mytilus galloprovincialis [Vásquez-Illanes 1992]
- 0.7 mM for ATP; Aspergillus niger [Harmsen 1992]
- 0.7 mM for ATP (pH 7.5, 30°C, isozyme I); Saccharomyces cerevisiae [Yamashoji 1984]
- 0.8 mM for MgATP2- (C-terminal deletion mutant A305, 1 mM co-substrate); Escherichia coli [Baez 2008]
- 0.88 mM for ATP (30°C); Trypanosoma brucei [Chevalier 2005]
- 0.88 mM for MgATP2- (C-terminal deletion mutant Y306, 1 mM co-substrate); Escherichia coli [Baez 2008]
- 0.94 mM for beta-D-fructose 6-phosphate (pH 7.4, 30°C, presence of phosphate); Sparus aurata [Garcia de Frutos 1995]
- 0.954 mM for MgATP2- (L307A, C-terminal point mutant, 1 mM co-substrate); Escherichia coli [Baez 2008]
- 1-1.1 mM for beta-D-fructose 6-phosphate (pH 7.5, 30°C, in absence of phosphate); Rattus norvegicus [Li 1993]
- 1-1.1 mM for beta-D-fructose 6-phosphate (pH 7.8, absence of phosphate); Homo sapiens, Rattus norvegicus [Lange 1993]
- 1.32 mM for ATP (pH 7.8, 25°C, effect of phosphate on Km); Spinacia oleracea [Markham 2002]
- 1.4 mM for beta-D-fructose 6-phosphate (pH 7.5, 30°C, with ATP, absence of phosphate); Sparus aurata [García de Frutos 1994]
- 1.4 mM for beta-D-fructose 6-phosphate (pH 7.8, 25°C, effect of phosphate on Km); Spinacia oleracea [Markham 2002]
- 1.62 mM for ATP (pH 7.1, 30°C, recombinant isozyme Tb1); Trypanosoma brucei [Chevalier 2005]
- 1.9-4.6 mM for beta-D-fructose 6-phosphate (pH 7.1, 30°C, recombinant isozyme Tb1); Trypanosoma brucei [Chevalier 2005]
- 15 mM for D-tagatose 6-phosphate (pH 7.5, 30°C); Rattus norvegicus [Pilkis 1985]
- 2 mM for MgATP2- (C-terminal deletion mutant D299, 1 mM co-substrate); Escherichia coli [Baez 2008]
- 39 mM for beta-D-fructose 6-phosphate (pH 7.1, 30°C, protein kinase A treated enzyme); Trypanosoma brucei [Chevalier 2005]
- 5.8 mM for beta-D-fructose 6-phosphate (pH 7.1, 30°C); Trypanosoma brucei [Chevalier 2005]
- 7.4 mM for D-psicose 6-phosphate (pH 7.5, 30°C); Rattus norvegicus [Pilkis 1985]

kcat:
- comparison of kcat/Km values of wild-type and mutant enzymes; Rattus norvegicus, Bos taurus [Mizuguchi 1997, Tominaga 1997]
- kcat of wild-type and mutant HBP1 and of HBP2 with beta-D-fructose 2,6-bisphosphate, kcat for phosphorylated wild-type enzyme and mutants with beta-D-fructose 6-phosphate and beta-D-fructose 2,6-bisphosphate; Homo sapiens [Manes 2005]
- 0.14 s-1 for ATP (wild-type enzyme); Rattus norvegicus [Kim 2007]
- 0.14 s-1 for beta-D-fructose 6-phosphate (wild-type enzyme); Rattus norvegicus [Kim 2007]
- 0.14 s-1 for D-fructose 6-phosphate (mutant enzyme E190Q, 1 mM Mg2+); Escherichia coli [Parducci 2006]
- 0.14 s-1 for MgATP2- (mutant enzyme E190Q, 1 mM Mg2+); Escherichia coli [Parducci 2006]
- 0.17 s-1 for ATP (mutant enzyme A44V); Rattus norvegicus [Kim 2007]
- 0.17 s-1 for beta-D-fructose 6-phosphate (mutant enzyme A44V); Rattus norvegicus [Kim 2007]
- 0.19 s-1 for ATP (mutant enzyme A44G); Rattus norvegicus [Kim 2007]
- 0.19 s-1 for beta-D-fructose 6-phosphate (mutant enzyme A44G); Rattus norvegicus [Kim 2007]
- 0.391 s-1 for beta-D-fructose 6-phosphate (pH 7.5, 30°C, recombinant HBP1 mutant H253A); Homo sapiens [Manes 2005]
- 0.394 s-1 for beta-D-fructose 6-phosphate (pH 7.5, 30°C, recombinant HBP1 mutant S460D); Homo sapiens [Manes 2005]
- 0.394 s-1 for beta-D-fructose 6-phosphate (pH 7.5, 30°C, recombinant HBP1 mutant S460D/T470D); Homo sapiens [Manes 2005]
- 0.399 s-1 for beta-D-fructose 6-phosphate (pH 7.5, 30°C, recombinant His-tagged HBP1 mutant S302R); Homo sapiens [Manes 2005]
- 0.401 s-1 for beta-D-fructose 6-phosphate (pH 7.5, 30°C, recombinant HBP1 mutant H253A/S460D); Homo sapiens [Manes 2005]
- 0.405 s-1 for beta-D-fructose 6-phosphate (pH 7.5, 30°C, recombinant HBP1 mutant S477D); Homo sapiens [Manes 2005]
- 0.407 s-1 for beta-D-fructose 6-phosphate (pH 7.5, 30°C, recombinant wild-type HBP1); Homo sapiens [Manes 2005]
- 0.43 s-1 for beta-D-fructose 6-phosphate (pH 7.5, 30°C, recombinant His-tagged wild-type HBP1); Homo sapiens [Manes 2005]
- 0.435 s-1 for beta-D-fructose 6-phosphate (pH 7.5, 30°C, recombinant HBP1 mutant T470); Homo sapiens [Manes 2005]
- 0.447 s-1 for beta-D-fructose 6-phosphate (pH 7.5, 30°C, recombinant His-tagged wild-type HBP2); Homo sapiens [Manes 2005]
- 0.654 s-1 for beta-D-fructose 6-phosphate (pH 7.5, 30°C, recombinant non-phosphorylated, His-tagged chimeric mutant enzyme); Homo sapiens [Manes 2005]
- 0.678 s-1 for beta-D-fructose 6-phosphate (pH 7.5, 30°C, recombinant phosphorylated, His-tagged chimeric mutant enzyme); Homo sapiens [Manes 2005]
- 0.696 s-1 for beta-D-fructose 6-phosphate (pH 7.5, 30°C, recombinant His-tagged HBP1 deletion mutant); Homo sapiens [Manes 2005]
- 1.43 s-1 for D-fructose 6-phosphate (mutant enzyme E190Q, 30 mM Mg2+); Escherichia coli [Parducci 2006]
- 1.43 s-1 for MgATP2- (mutant enzyme E190Q, 30 mM Mg2+); Escherichia coli [Parducci 2006]
- 13 s-1 for beta-D-fructose 6-phosphate (recombinant mutant C295A); Escherichia coli [Caniuguir 2005]
- 13 s-1 for MgATP2- (recombinant mutant C295F); Escherichia coli [Caniuguir 2005]
- 39 s-1 for beta-D-fructose 6-phosphate (recombinant mutant C295F); Escherichia coli [Caniuguir 2005]
- 39 s-1 for MgATP2- (recombinant mutant C295A); Escherichia coli [Caniuguir 2005]
- 53 s-1 for D-fructose 6-phosphate (wild-type enzyme, 1 mM Mg2+); Escherichia coli [Parducci 2006]
- 53 s-1 for D-fructose 6-phosphate (wild-type enzyme, 30 mM Mg2+); Escherichia coli [Parducci 2006]
- 53 s-1 for MgATP2- (wild-type enzyme, 1 mM Mg2+); Escherichia coli [Parducci 2006]
- 53 s-1 for MgATP2- (wild-type enzyme, 30 mM Mg2+); Escherichia coli [Parducci 2006]
- 70 s-1 for beta-D-fructose 6-phosphate (recombinant mutants C238A and C238F); Escherichia coli [Caniuguir 2005]
- 70 s-1 for MgATP2- (recombinant mutants C238A and C238F); Escherichia coli [Caniuguir 2005]
- 90 s-1 for beta-D-fructose 6-phosphate (recombinant wild-type enzyme); Escherichia coli [Caniuguir 2005]
- 90 s-1 for MgATP2- (recombinant wild-type enzyme); Escherichia coli [Caniuguir 2005]
- 9240 s-1 for beta-D-fructose 6-phosphate (native enzyme); Escherichia coli [Baez 2003]
- 9240 s-1 for MgATP2- (native enzyme); Escherichia coli [Baez 2003]
- 9320 s-1 for beta-D-fructose 6-phosphate (C238-pyrene maleimide modified enzyme); Escherichia coli [Baez 2003]
- 9320 s-1 for MgATP2- (C238-pyrene maleimide modified enzyme); Escherichia coli [Baez 2003]

Specific activity:
- OsF2KP1 protein located on chromosome 5, transposon insertion mutant analyzed, expression of the corresponding gene inhibited mainly in leaves, at the end of day, sucrose contents increased in leaves, fructose 6-phosphate 2-kinase activities and fructose 2,6-bisphosphate levels declined, involvement in the regulation of sucrose synthesis by controlling the levels of fructose 2,6-bisphosphate during the daytime; Oryza sativa [Park 2007]
- activity recovery after refolding is 90% in the full range of GdnHCl concentrations of 0.1-5.5 M guanidine hydrochloride; Escherichia coli [Baez 2009]
- binding of MgATP to an allosteric site provokes inhibition and a dimer-tetramer conversion of the enzyme, mutant generation by successive deletions of up to 10 residues and point mutations at the C-terminal end, elevated KM values for MgATP that fails to show the dimer-tetramer conversion, Y306 required for the quaternary packing involved in the dimer-tetramer conversion, the following residue L307 is crucial for the ternary packing necessary for the catalytic MgATP-binding site, dimer-tetramer conversion can be uncoupled from the conformational changes that lead to the MgATP-induced allosteric inhibition; Escherichia coli [Baez 2008]
- diet-induced obesity in transgenic mice, liver and plasma metabolites in transgenic and control mice, human Pfkfb3-specific gene probe used to quantify transgene overexpression by RT-PCR, measurement of fructose 2,6-bisphosphate levels in the liver, immunostaining and gene expression analysis in livers of transgenic and control mice, changes in hepatic gene expression profiles for key gluconeogenic and lipogenic enzymes, accumulation of lipids in periportal cells, gain in weight; Homo sapiens [Duran 2008]
- expression analysis in different tumor specimens with high and low malignity grade, RT-PCR and Western blot; Homo sapiens [Kessler 2008]
- generation of transgenic mice with chronically elevated glycolysis by cardiac-specific overexpression of PFK-2, measurements of metabolites reveal 3fold elevated levels of fructose 2,6-bisphosphate, expression studies by real-time PCR and Western blot analysis, transgene causes significant increase in glycolysis providing acute benefits against hypoxia; Mus musculus [Wang 2008]
- identification and expression of alternative splice variants in different tissue under hypoxia, splice variants different at C-terminal region but catalytical domains of 6-phosphofructo-2-kinase and fructose-2,6-bisphosphatase identical, tissue-specific expression, different induction under hypoxic conditions, role of splice isoforms in cell adaptation to hypoxic conditions discussed; Mus musculus [Mykhalchenko 2008]
- inhibition of glucose-induced translocation, 5-aminoimidazole-4-carboxamide-1-beta-D-ribofuranoside (AICAR) associated with phosphorylation of PFK2 on Ser-32, increase of phosphorylation less than that caused by glucagon, expression of PFK-2 mutant that lacks Ser-32 (PFK2-M) reverses inhibitory effects on glucokinase translocation; Rattus norvegicus [Mukhtar 2008]
- located on chromosome 3, RNAi mutant analyzed, at the end of day, sucrose contents increased in leaves, fructose 6-phosphate 2-kinase activities and fructose 2,6-bisphosphate levels declined, involvement in the regulation of sucrose synthesis by controlling the levels of fructose 2,6-bisphosphate during the daytime; Oryza sativa [Park 2007]
- monomer structure and structural features of intersubunit interactions, interactions with ligands at the active site, structure determination in its inhibited tetrameric form, with each subunit bound to two ATP molecules and two Mg ions, allosteric site reported for ATP, analogous structural features in the 6-phosphofructokinases from Escherichia coli compared; Escherichia coli [Cabrera 2008]
- nuclei isolated from cells transfected with wild type PFKFB3 exhibit 6-phosphofructo-2-kinase activity that is significantly higher than the nuclei obtained from both vector and K472A/K473A-transfected cells; Homo sapiens [Yalcin 2009]
- proto-oncogenic character of the PFK-2/FBPase-2 of the PFKFB3 gene assumed to play a critical role in tumorigenesis, expression analyzed by RT-PCR and Western blot, expression up-regulated in astrocytomas with high malignity grade; Homo sapiens [Kessler 2008]
- 0.00031 µmol/min/mg (skeletal muscle); Rattus norvegicus [Rider 1987b]
- 0.0005 µmol/min/mg; Rattus norvegicus [El-Maghrabi 1981]

References:
[Francois 1988] Francois, J.; Van Schaftingen, E.; Hers, H.G. Characterization of phosphofructokinase 2 and of enzymes involved in the degradation of fructose 2,6-bisphosphate in yeast (1988), Eur. J. Biochem., 171, 599-608.
[Loiseau 1987] Loiseau, A.M.; Rider, M.H.; Hue, L. Purification and properties of 6-phosphofructo-2-kinase and fructose-2,6-bisphosphatase from rat hepatoma cells (1987), Biochem. Soc. Trans., 15, 384-385.
[Van Schaftingen 1986] Van Schaftingen, E.; Hers, H.G. Purification and properties of phosphofructokinase 2/fructose 2,6-bisphosphatase from chicken liver and from pigeon muscle (1986), Eur. J. Biochem., 159, 359-365.
[Sakurai 1996] Sakurai, T.; Johnson, J.H.; Uyeda, K. Islet fructose 6-phosphate, 2-kinase: fructose 2,6-bisphosphatase: isozymic form, expression, and characterization (1996), Biochem. Biophys. Res. Commun., 218, 159-163.
[Sakakibara 1997b] Sakakibara, R.; Kato, M.; Okamura, N.; Nakagawa, T.; Komada, Y.; Tominaga, N.; Shimojo, M.; Fukasawa, M. Characterization of a human placental fructose-6-phosphate,2-kinase fructose-2,6-bisphosphatase (1997), J. Biochem., 122, 122-128.
[Van Schaftingen 1981a] Van Schaftingen, E.; Hers, H.G. Phosphofructokinase 2: the enzyme that forms fructose 2,6-bisphosphate from fructose 6-phosphate and ATP (1981), Biochem. Biophys. Res. Commun., 101, 1078-1084.
[El-Maghrabi 1981] El-Maghrabi, M.R.; Claus, T.H.; Pilkis, J.; Pilkis, S.J. Partial purification of a rat liver enzyme that catalyzes the formation of fructose 2,6-bisphosphate (1981), Biochem. Biophys. Res. Commun., 101, 1071-1077.
[El-Maghrabi 1982] El-Maghrabi, M.R.; Fox, E.; Pilkis, J.; Pilkis, S.J. Cyclic AMP-dependent phosphorylation of rat liver 6-phosphofructo 2-kinase, fructose 2,6-bisphosphatase (1982), Biochem. Biophys. Res. Commun., 106, 794-802.
[Kretschmer 1984] Kretschmer, M.; Hofmann, E. Inhibition of rat liver phosphofructokinase-2 by phosphoenolpyruvate and ADP (1984), Biochem. Biophys. Res. Commun., 124, 793-796.
[Sakakibara 1984] Sakakibara, R.; Kitajima, S.; Uyeda, K. Differences in kinetic properties of phospho and dephospho forms of fructose-6-phosphate, 2-kinase and fructose 2,6-bisphosphatase (1984), J. Biol. Chem., 259, 41-46.
[Pilkis 1984] Pilkis, S.J.; Regen, D.M.; Stewart, H.B.; Pilkis, J.; Pate, T.M.; El-Maghrabi, M.R. Evidence for two catalytic sites on 6-phosphofructo-2-kinase/fructose 2,6-bisphosphatase. Dynamics of substrate exchange and phosphoryl enzyme formation (1984), J. Biol. Chem., 259, 949-958.
[Kitajima 1984] Kitajima, S.; Sakakibara, R.; Uyeda, K. Kinetic studies of fructose 6-phosphate,2-kinase and fructose 2,6-bisphosphatase (1984), J. Biol. Chem., 259, 6896-6903.
[Kountz 1986] Kountz, P.D.; McCain, R.W.; El-Maghrabi, M.R.; Pilkis, S.J. Hepatic 6-phosphofructo-2-kinase/fructose-2,6-biphosphatase: phosphate dependence and effects of other oxyanions (1986), Arch. Biochem. Biophys., 251, 110-113.
[Martín-Sanz 1992] Martín-Sanz, P.; Cascales, M.; Boscá, L. Characterization of 6-phosphofructo-2-kinase from foetal-rat liver (1992), Biochem. J., 281, 457-463.
[Van Schaftingen 1981b] Van Schaftingen, E.; Davies, D.R.; Hers, H.G. Inactivation of phosphofructokinase 2 by cyclic AMP - dependent protein kinase (1981), Biochem. Biophys. Res. Commun., 103, 362-368.
[Kitamura 1989] Kitamura, K.; Uyeda, K.; Kangawa, K.; Matsuo, H. Purification and characterization of rat skeletal muscle fructose-6-phosphate,2-kinase:fructose-2,6-bisphosphatase (1989), J. Biol. Chem., 264, 9799-9806.
[Pilkis 1985] Pilkis, S.J.; Pilkis, J.; El-Maghrabi, M.R.; Claus, T.H. The sugar phosphate specificity of rat hepatic 6-phosphofructo-2-kinase/fructose-2,6-bisphosphatase (1985), J. Biol. Chem., 260, 7551-7556.
[Rider 1985] Rider, M.H.; Foret, D.; Hue, L. Comparison of purified bovine heart and rat liver 6-phosphofructo-2-kinase. Evidence for distinct isoenzymes (1985), Biochem. J., 231, 193-196.
[Kountz 1985] Kountz, P.D.; El-Maghrabi, M.R.; Pilkis, S.J. Isolation and characterization of 6-phosphofructo-2-kinase/fructose-2,6-bisphosphatase from bovine liver (1985), Arch. Biochem. Biophys., 238, 531-543.
[Kitamura 1988] Kitamura, K.; Uyeda, K. Purification and characterization of myocardial fructose-6-phosphate,2-kinase and fructose-2,6-bisphosphatase [published erratum appears in J Biol Chem 1989 Jan 25;264(3):1901] (1988), J. Biol. Chem., 263, 9027-9033.
[Ventura 1992] Ventura, F.; Rosa, J.L.; Ambrosio, S.; Pilkis, S.J.; Bartrons, R. Bovine brain 6-phosphofructo-2-kinase/fructose-2,6-bisphosphatase. Evidence for a neural-specific isozyme (1992), J. Biol. Chem., 267, 17939-17943.
[Lange 1993] Lange, A.J.; Li, L.; Vargas, A.M.; Pilkis, S.J. Expression of human liver 6-phosphofructo-2-kinase/fructose-2,6-bisphosphatase in Escherichia coli. Role of N-2 proline in degradation of the protein (1993), J. Biol. Chem., 268, 8078-8084.
[Li 1993] Li, L.; Lange, A.J.; Pilkis, S.J. Isolation of a cDNA for chicken liver 6-phosphofructo-2-kinase/fructose-2,6-bisphosphatase [published erratum appears in Biochem Biophys Res Commun 1999 Jun 16;259(3):711] (1993), Biochem. Biophys. Res. Commun., 190, 397-405.
[García de Frutos 1994] García de Frutos, P.; Baanante, I.V. 6-Phosphofructo 2-kinase/fructose 2,6-bisphosphatase in liver of the teleost Sparus aurata (1994), Arch. Biochem. Biophys., 308, 461-468.
[Vásquez-Illanes 1992] Vásquez-Illanes, M.D.; Barcia, R.I.; Ibarguren, I.; Villamarin, J.; Ramos-Martinez, J.I. Regulation of fructose-2,6-bisphosphate content in mantle tissue of the sea mussel Mytilus galloprovincialis. I. purification and properties of 6-phosphofructo-2-kinase (1992), Mar. Biol., 112, 277-281.
[Vásquez-Illanes 1991] Vásquez-Illanes, M.D.; Ramos-Martinez, J.I. Phosphorylation-activated 6-phosphofructo-2-kinase from mantle tissue of marine mussels (1991), FEBS Lett., 295, 176-178.
[Larondelle 1986] Larondelle, Y.; Mertens, E.; Van Schaftingen, E.; Hers, H.G. Purification and properties of spinach leaf phosphofructokinase 2/fructose 2,6-bisphosphatase [published erratum appears in Eur J Biochem 1987 Feb 2;162(3):699] (1986), Eur. J. Biochem., 161, 351-357.
[Walker 1987b] Walker, G.H.; Huber, S.C. Spinach leaf 6-phosphofructo-2-kinase, isolation of a new enzyme form that undergoes ATP-dependent modification (1987), FEBS Lett., 213, 375-380.
[Harmsen 1992] Harmsen, H.J.M.; Kubicek-Pranz, E.M.; Röhr, M.; Visser, J.; Kubicek, C.P. Regulation of 6-phosphofructo-2-kinase from the citric-acid-accumulating fungus Aspergillus niger (1992), Appl. Microbiol. Biotechnol., 37, 784-788.
[Yamashoji 1984] Yamashoji, S.; Hess, B. Yeast 6-phosphpfructo-2-kinase (1984), FEBS Lett., 172, 51-54.
[Aragón 1987] Aragón, J.J.; Gómez, M.E.; Gancedo, C. Identification of two forms of 6-phosphofructo-2-kinase in yeast (1987), FEBS Lett., 226, 121-124.
[Rider 1987b] Rider, M.H.; Hue, L. Bifunctionality of muscle and heart 6-phosphofructo-2-kinase: skeletal muscle 6-phosphofructo-2-kinase catalyses fructose 2,6-bisphosphate hydrolysis whereas heart 6-phophofructo-2-kinase contains little fructose-2,6-bisphphophatase (1987), Biochem. Soc. Trans., 15, 379-380.
[Watanabe 1996] Watanabe, F.; Jameson, D.M.; Uyeda, K. Enzymic and fluorescence studies of four single-tryptophan mutants of rat testis fructose 6-phosphate, 2-kinase:fructose 2,6-bisphosphatase (1996), Protein Sci., 5, 904-913.
[Mizuguchi 1997] Mizuguchi, H.; Cook, P.F.; Hasemann, C.A.; Uyeda, K. Chemical mechanism of the fructose-6-phosphate,2-kinase reaction from the pH dependence of kinetic parameters of site-directed mutants of active site basic residues (1997), Biochemistry, 36, 8775-8784.
[Tominaga 1997] Tominaga, N.; Tsujikawa, T.; Minami, Y.; Wu, R.F.; Watanabe, F.; Sakakibara, R.; Uyeda, K. Effect of replacement of the amino and the carboxyl termini of rat testis fructose 6-phosphate, 2-kinase:fructose 2,6-bisphosphatase with those of the liver and heart isozymes (1997), Arch. Biochem. Biophys., 347, 275-281.
[Villadsen 2001] Villadsen, D.; Nielsen, T.H. N-terminal truncation affects the kinetics and structure of fructose-6-phosphate 2-kinase/fructose-2,6-bisphosphatase from Arabidopsis thaliana (2001), Biochem. J., 359, 591-597.
[Zhu 2001] Zhu, Z.; Ling, S.; Yang, Q.H.; Li, L. Involvement of the chicken liver 6-phosphofructo-2-kinase/fructose-2,6-bisphosphatase sequence His444-Arg-Glu-Arg in modulation of the bisphosphatase activity by its kinase domain (2001), Biochem. J., 357, 513-520.
[Garcia de Frutos 1995] Garcia de Frutos, P.; Baanante, I.V. The muscle isoform of 6-phosphofructo 2-kinase/fructose 2,6-bisphosphatase of the teleost Sparus aurata: relationship with the liver isoform (1995), Arch. Biochem. Biophys., 321, 297-302.
[Bertrand 1999] Bertrand, L.; Alessi, D.R.; Deprez, J.; Deak, M.; Viaene, E.; Rider, M.H.; Hue, L. Heart 6-phosphofructo-2-kinase activation by insulin results from Ser-466 and Ser-483 phosphorylation and requires 3-phosphoinositide-dependent kinase-1, but not protein kinase B (1999), J. Biol. Chem., 274, 30927-30933.
[Markham 2002] Markham, J.E.; Kruger, N.J. Kinetic properties of bifunctional 6-phosphofructo-2-kinase/fructose-2,6-bisphosphatase from spinach leaves (2002), Eur. J. Biochem., 269, 1267-1277.
[Manes 2005] Manes, N.P.; El-Maghrabi, M.R. The kinase activity of human brain 6-phosphofructo-2-kinase/fructose-2,6-bisphosphatase is regulated via inhibition by phosphoenolpyruvate (2005), Arch. Biochem. Biophys., 438, 125-136.
[Baez 2003] Baez, M.; Rodriguez, P.H.; Babul, J.; Guixe, V. Structural and functional roles of Cys-238 and Cys-295 in Escherichia coli phosphofructokinase-2 (2003), Biochem. J., 376, 277-283.
[Chevalier 2005] Chevalier, N.; Bertrand, L.; Rider, M.H.; Opperdoes, F.R.; Rigden, D.J.; Michels, P.A. 6-Phosphofructo-2-kinase and fructose-2,6-bisphosphatase in Trypanosomatidae. Molecular characterization, database searches, modelling studies and evolutionary analysis (2005), FEBS J., 272, 3542-3560.
[Caniuguir 2005] Caniuguir, A.; Cabrera, R.; Baez, M.; Vasquez, C.C.; Babul, J.; Guixe, V. Role of Cys-295 on subunit interactions and allosteric regulation of phosphofructokinase-2 from Escherichia coli (2005), FEBS Lett., 579, 2313-2318.
[Parducci 2006] Parducci, R.E.; Cabrera, R.; Baez, M.; Guixe, V. Evidence for a catalytic Mg2+ ion and effect of phosphate on the activity of Escherichia coli phosphofructokinase-2: regulatory properties of a ribokinase (2006), Biochemistry, 45, 9291-9299.
[Kim 2007] Kim, S.G.; Cavalier, M.; El-Magrabi, M.R.; Lee, Y.M. A direct substratesubstrate interaction found in the kinase domain of the bifunctional enzyme, 6-phosphofructo-2-kinase/fructose-2,6-bisphosphatase (2007), J. Biol. Chem., 370, 14-26.
[Kessler 2008] Kessler, R.; Bleichert, F.; Warnke, J.P.; Eschrich, K. 6-Phosphofructo-2-kinase/fructose-2,6-bisphosphatase (PFKFB3) is up-regulated in high-grade astrocytomas (2008), J. Neurooncol., 86, 257-264.
[Park 2007] Park, S.; Cho, M.; Bhoo, S.H.; Jeon, J.; Kwon, Y.; Hahn, T. Altered sucrose synthesis in rice plants with reduced activity of fructose-6-phosphate 2-kinase/fructose-2,6-bisphosphatase (2007), J. Plant Biol., 50, 38-43.
[Mukhtar 2008] Mukhtar, M.H.; Payne, V.A.; Arden, C.; Harbottle, A.; Khan, S.; Lange, A.J.; Agius, L. Inhibition of glucokinase translocation by AMP-activated protein kinase is associated with phosphorylation of both GKRP and 6-phosphofructo-2-kinase/fructose-2,6-bisphosphatase (2008), Am. J. Physiol. Regul. Integr. Comp. Physiol., 294, R766-R774.
[Wang 2008] Wang, Q.; Donthi, R.V.; Wang, J.; Lange, A.J.; Watson, L.J.; Jones, S.P.; Epstein, P.N. Cardiac phosphatase-deficient 6-phosphofructo-2-kinase/fructose-2,6-bisphosphatase increases glycolysis, hypertrophy, and myocyte resistance to hypoxia (2008), Am. J. Physiol. Heart Circ. Physiol., 294, H2889-H2897.
[Duran 2008] Duran, J.; Navarro-Sabate, A.; Pujol, A.; Perales, J.C.; Manzano, A.; Obach, M.; Gomez, M.; Bartrons, R. Overexpression of ubiquitous 6-phosphofructo-2-kinase in the liver of transgenic mice results in weight gain (2008), Biochem. Biophys. Res. Commun., 365, 291-297.
[Baez 2008] Baez, M.; Merino, F.; Astorga, G.; Babul, J. Uncoupling the MgATP-induced inhibition and aggregation of Escherichia coli phosphofructokinase-2 by C-terminal mutations (2008), FEBS Lett., 582, 1907-1912.
[Cabrera 2008] Cabrera, R.; Ambrosio, A.L.; Garratt, R.C.; Guixe, V.; Babul, J. Crystallographic Structure of Phosphofructokinase-2 from Escherichia coli in Complex with Two ATP Molecules. Implications for Substrate Inhibition (2008), J. Mol. Biol., 383, 588-602.
[Clem 2008] Clem, B.; Telang, S.; Clem, A.; Yalcin, A.; Meier, J.; Simmons, A.; Rasku, M.A.; Arumugam, S.; Dean, W.L.; Eaton, J.; Lane, A.; Trent, J.O.; Chesney, J. Small-molecule inhibition of 6-phosphofructo-2-kinase activity suppresses glycolytic flux and tumor growth (2008), Mol. Cancer Ther., 7, 110-120.
[Mykhalchenko 2008] Mykhalchenko, V.G.; Minchenko, D.O.; Tsuchihara, K.; Moenner, M.; Komisarenko, S.V.; Bikfalvi, A.; Esumi, H.; Minchenko, O.H. Expression of mouse 6-phosphofructo-2-kinase/fructose-2,6-bisphosphatase-3 mRNA alternative splice variants in hypoxia (2008), Ukr. Biokhim. Zh., 80, 19-25.
[Baez 2009] Baez, M.; Babul, J. Reversible unfolding of dimeric phosphofructokinase-2 from Escherichia coli reveals a dominant role of inter-subunit contacts for stability (2009), FEBS Lett., 583, 2054-2060.
[Yalcin 2009] Yalcin, A.; Clem, B.F.; Simmons, A.; Lane, A.; Nelson, K.; Clem, A.L.; Brock, E.; Siow, D.; Wattenberg, B.; Telang, S.; Chesney, J. Nuclear targeting of 6-phosphofructo-2-kinase (PFKFB3) increases proliferation via cyclin-dependent kinases (2009), J. Biol. Chem., 284, 24223-24232.